Reaction: Na(+) (MNXM27) [side 1] + L-methionine (MNXM738804) [side 1] = Na(+) (MNXM27) [side 2] + L-methionine (MNXM738804) [side 2]
Mass and charge balanced. Transport between compartments.

The same reaction in each source database:
- BiGG: L-Methionine [cytosol] + Sodium [cytosol] = L-Methionine [extracellular] + Sodium [extracellular]
- Rhea: L-methionine(in) + Na(+)(in) = L-methionine(out) + Na(+)(out)
- VMH: Sodium [extracellular] + L-methionine [extracellular] => Sodium [cytosol] + L-methionine [cytosol]

Names: L-methionine transport in via sodium symport

Source identifiers: BiGG METt4, Rhea 68240, VMH METt4
MetaNetX MNXR101492
